# Heme
Organism: Mus musculus

Receptors in cell-cell communication lists:
Flvcr2 (Choline/ethanolamine transporter FLVCR2): listed by MEBOCOST; metabolite transporter; PMID 20823265
Lrp1 (Prolow-density lipoprotein receptor-related protein 1): listed by MEBOCOST; metabolite transporter
Nr1d1 (Nuclear receptor subfamily 1 group D member 1): listed by MEBOCOST; metabolite nuclear receptor
Nr1d2 (Nuclear receptor subfamily 1 group D member 2): listed by MEBOCOST; metabolite nuclear receptor
Slc46a1 (Proton-coupled folate transporter): listed by MEBOCOST; metabolite transporter
Slc48a1 (Heme transporter HRG1): listed by MEBOCOST; metabolite transporter; PMID 18418376
Tlr4 (Toll-like receptor 4): listed by MEBOCOST; metabolite receptor; PMID 33374506, 27821769
Trpv6 (Transient receptor potential cation channel subfamily V member 6): listed by MEBOCOST; metabolite transporter; PMID 27142151